Cytochrome P450, family 4, subfamily F, polypeptide 3 (gene CYP4F3, UniProt Q2HJB3, BMDBP01461)

Organism: Bos taurus
Type: enzyme
General function: Secondary metabolites biosynthesis, transport and catabolism

Associated metabolites:
Iron; Heme